TRAF3IP3 (Homo sapiens): relations recorded in Comparative Toxicogenomics Database
This database curates links between chemicals and genes. Its gene-to-gene pairs are inferred by rule, often only because both genes are linked to the same chemical, so the cited papers may not show a direct effect.

TRAF3IP3 is affected by (+)-catechin [PMID 24763279]; Arsenic [PMID 25304211]; CGP 52608 [PMID 28238834]; S-(1,2-dichlorovinyl)-L-cysteine [PMID 35811015]; Vincristine [PMID 23649840]; aflatoxin B1 [PMID 27153756]; benzo[a]pyrene [PMID 20064835, 21569818, 27901495]; cadmium atom [PMID 35301059]; crocidolite asbestos [PMID 25351596]; diuron [PMID 35967413]; isotretinoin [PMID 20436886]; lipopolysaccharide [PMID 35811015]; methyl methanesulfonate [PMID 23649840]; nickel atom [PMID 23195993, 25583101]; paracetamol [PMID 26690555]; silicon dioxide [PMID 25351596].
TRAF3IP3 is in a complex with RORA.